insC3D3CD3
Escherichia coli K-12 MG1655, RegulonDB 14.5

Location: 2068952-2070180, reverse strand
Promoter sequences: the transcription start is the capital letter

Genes in order:
1. insC3 (b1997): CP4-44 prophage; IS2 insertion element repressor InsA
2. insCD3 (None): IS2 element transposase InsAB'
3. insD3 (b1996): CP4-44 prophage; IS2 insertion element protein InsB

Transcription units:
- insC3, insD3, insCD3. Weak evidence.
